Pathway figure: Intermediates of TCA measured in the plasma of hypogonadal patients, revealing that this metabolic pathway was strongly reduced
Paper: Metabolic patterns in insulin-resistant male hypogonadism. Federica Gevi, et al. Cell Death Dis. 2018 Jun;9(6):671. PMC5986816, F4

Caption: Intermediates of TCA measured in the plasma of hypogonadal patients, revealing that this metabolic pathway was strongly reduced. Metabolite levels are expressed as the mean ± SD (n = 15) of the fold change in the metabolite concentration over hypogonadal plasma. *p < 0.05, **p < 0.01, ***p < 0.001 against hypogonadal men
